Pathway: Two-component system (part 1 of 2)
KEGG reference pathway map02020
Class: Environmental Information Processing > Signal transduction

Two-component signal transduction systems enable bacteria to sense, respond, and adapt to changes in their environment or in their intracellular state. Each two-component system consists of a sensor protein-histidine kinase (HK) and a response regulator (RR). In the prototypical two-component pathway, the sensor HK phosphorylates its own conserved His residue in response to a signal(s) in the environment. Subsequently, the phosphoryl group of HK is transferred onto a specific Asp residue on the RR. The activated RR can then effect changes in cellular physiology, often by regulating gene expression. Two-component pathways thus often enable cells to sense and respond to stimuli by inducing changes in transcription.

[Interactions and regulation]
* Orthophosphate is linked to phoR (relation type not given).
* phoR activates phoB and phoB1 by phosphorylation.
* phoB induces expression of ALP.
* phoB1 induces expression of ALP and phoD.
* Nitrate/Nitrite is linked to narX and narQ (relation type not given).
* narX activates narL by phosphorylation.
* narL represses expression of frdA, frdB, frdC and frdD.
* narL induces expression of narG, narH, narJ, narI, fdnG, fdnH and fdnI.
* narQ activates narP and narL by phosphorylation.
* narP induces expression of fdnG, fdnH and fdnI.
* Magnesium cation is linked to phoQ (relation type not given).
* phoQ activates phoP by phosphorylation.
* phoP induces expression of pagC, pagO, pagD, pagK, pgtE and phoN.
* Polymyxin B is linked to phoQ (relation type not given).
* Potassium cation is linked to envZ (relation type not given).
* envZ activates ompR by phosphorylation.
* ompR induces expression of ompC and ompF.
* Orthophosphate is linked to senX3 (relation type not given).
* senX3 activates regX3 by phosphorylation.
* regX3 induces expression of ALP, pstS and senX3.
* D-Glucose 6-phosphate is linked to uhpC (relation type not given).
* uhpC activates uhpB.
* uhpB activates uhpA by phosphorylation.
* uhpA induces expression of uhpT.
* L-Fucose is linked to fusK (relation type not given).
* fusK activates fusR by phosphorylation.
* fusR represses expression of ler.
* rstB activates rstA by phosphorylation.
* cpxA activates cpxR by phosphorylation.
* cpxR induces expression of degP and mzrA.
* mzrA activates envZ.
* cssS activates cssR by phosphorylation.
* cssR induces expression of degP.
* creC activates creB by phosphorylation.
* D-Glucose is linked to the complex of rcsC + rcsF (relation type not given).
* The complex of rcsC + rcsF activates rcsD by phosphorylation.
* rcsD activates the complex of rcsA + rcsB by phosphorylation.
* sdiA activates uvrY.
* csrA induces expression of barA.
* barA activates uvrY by phosphorylation.
* Fe3+ is linked to basS (relation type not given).
* basS activates basR by phosphorylation.
* basR induces expression of arnB.
* Copper is linked to cusS (relation type not given).
* cusS activates cusR by phosphorylation.
* cusR induces expression of cusC, cusF, cusB and cusA.
* baeS activates baeR by phosphorylation.
* baeR induces expression of mdtD and acrD.
* baeR represses expression of mdtA, mdtB, mdtC, smeA, smeB and smeC.
* comX activates comP.
* comP activates comA by phosphorylation.
* comA induces expression of comS.
* evgS activates evgA by phosphorylation.
* evgA represses expression of emrK and emrY.
* evgA induces expression of safA.
* safA activates phoQ.
* degS activates degU by phosphorylation.
* fimZ induces expression of ampC.
* Trimethylamine N-oxide is linked to torS (relation type not given).
* torS activates torR by phosphorylation.
* torR induces expression of torC, torA and torD.
* L-Noradrenaline/L-Adrenaline activates qseC.
* qseC activates qseB by phosphorylation.
* qseB induces expression of fliC, fliA, motA, flhD and flhC.
* Potassium cation activates kdpD.
* kdpD activates kdpE by phosphorylation.
* kdpE induces expression of kdpA, kdpB, kdpC and kdpF.
* Ubiquinone/Menaquinone/2-Demethylmenaquinone inhibits arcB.
* arcB activates arcA by phosphorylation.
* Bacitracin/Ramoplanin A2/Vancomycin is linked to liaS (relation type not given).
* liaS activates liaR by phosphorylation.
* liaR induces expression of liaI, liaH, liaG, liaS and liaR.
* desK activates desR by phosphorylation.
* desR induces expression of FAD6.
* vraS activates vraR by phosphorylation.
* Oxygen is linked to resE (relation type not given).
* resE activates resD by phosphorylation.
* resD induces expression of COX15.
* tctE activates tctD by phosphorylation.
* tctD induces expression of tctA, tctB and tctC.
* vicK activates vicR by phosphorylation.
* vicR induces expression of gtfB_C_D and sacB.
* mprB activates mprA by phosphorylation.
* mprA induces expression of pepD.
* Oxygen is linked to nreB (relation type not given).
* nreB activates nreC by phosphorylation.
* nreC induces expression of narT, nreA, nreB, nreC, narG, narH, narJ and narI.
* CO is linked to dosT and devS (relation type not given).
* devS activates devR by phosphorylation.
* dosT activates devR by phosphorylation.
* Nitric oxide is linked to dosT and devS (relation type not given).
* ydfH activates ydfI by phosphorylation.
* ydfI induces expression of ydfJ.
* salK activates salR by phosphorylation.
* Oxygen is linked to prrB (relation type not given).
* prrB activates prrA by phosphorylation.
* Nickel is linked to nrsS (relation type not given).
* nrsS activates nrsR by phosphorylation.
* nrsR induces expression of nrsB, nrsA, nrsC and nrsD.
* trcS activates trcR by phosphorylation.
* mtrB activates mtrA by phosphorylation.
* mtrA induces expression of dnaA.
* pprA activates pprB by phosphorylation.
* pprB induces expression of cupE/fimC/fimD, flp and cpaB group (cpaB, cpaC, cpaE, cpaF, tadB, tadC, tadD, tadG).
* glnD activates glnB.
* glnB activates glnL.
* glnL activates glnG by phosphorylation.
* glnG induces expression of glnA.
* Manganese is linked to manS (relation type not given).
* manS activates manR by phosphorylation.
* manR represses expression of mntC, mntA and mntB.
* nblS activates nblR by phosphorylation.
* sasA activates rpaA by phosphorylation.
* Acetoacetate is linked to atoS (relation type not given).
* atoS activates atoC by phosphorylation.
* atoC induces expression of atoD, atoA, atoE and ACAT.
* Zinc cation/Lead is linked to zraS (relation type not given).
* zraS activates zraR by phosphorylation.
* zraR induces expression of zraP.
* Nitrogen is linked to glnL and ntrY (relation type not given).
* ntrY activates ntrX by phosphorylation.
* ntrX induces expression of nifA.
* pgtC activates pgtB.
* pgtB activates pgtA by phosphorylation.
* pgtA induces expression of pgtP.
* Bacitracin is linked to bceS (relation type not given).
* bceS activates bceR by phosphorylation.
* bceR induces expression of bceA and bceB.
* Bacitracin is linked to the complex of braE + braD (relation type not given).
* saeS activates saeR by phosphorylation.
* Succinate/(S)-Malate/L-Aspartate is linked to dctB (relation type not given).
* dctB activates dctD by phosphorylation.
* dctD induces expression of dctA.
* pilS activates the complex of pilR + rpoN by phosphorylation.
* The complex of pilR + rpoN induces expression of pilA.
* kinB activates algB by phosphorylation.
* algB induces expression of algD.
* Colistin sulfate/Polymyxin B is linked to the complex of vraF + vraG (relation type not given).
* L-Noradrenaline/L-Adrenaline is linked to qseC (relation type not given).
* qseC indirectly activates glrK.
* glrK activates the complex of glrR + rpoN by phosphorylation.
* The complex of glrR + rpoN induces expression of glmY.
* Hydrogen is linked to the complex of hupU + hupV (relation type not given).
* The complex of hupU + hupV activates hupT.
* hupT inhibits hupR by phosphorylation.
* hupR induces expression of hyaA, hyaB and hyaC.
* yxdK activates yxdJ by phosphorylation.
* yxdJ induces expression of yxdL and yxdM.
* chvG activates chvI by phosphorylation.
* ciaH inhibits ciaR.
* ciaR induces expression of ciaX, ciaR and ciaH.
* The complex of pilJ + chpA + pilI activates pilG and pilH by phosphorylation.
* The complex of cheA + aer group (aer, tsr, tar, trg, tap, mcp) + cheW activates cheY, cheB/cheBR and cheV by phosphorylation.
* cheB/cheBR inhibits aer group by demethylation.
* cheR/cheBR activates aer group by methylation.
* Colistin (INN)/Polymyxin B (INN) is linked to parS (relation type not given).
* parS activates parR by phosphorylation.
* parR represses expression of oprD.
* parR induces expression of mexX and mexY.
* vanSB/vanSC/vanSAc activates vanRB/vanRC/vanRAc by phosphorylation.
* vanRB/vanRC/vanRAc induces expression of vanB, vanH, vanX, vanJ, vanK, vanT, vanY, vanW, vanC and vanXY.
* arlS activates arlR by phosphorylation.
* The complex of pixI + pixJ + pixL activates pixG and pixH by phosphorylation.
* The complex of wspA + wspB/wspD + wspE activates wspR and wspF by phosphorylation.
* wspF inhibits wspA by demethylation.
* wspR is linked to 3',5'-Cyclic diGMP (relation type not given).
* chpA activates chpB by phosphorylation.
* chpB inhibits pilJ by demethylation.
* pilK activates pilJ by methylation.
* Fe-enterobactin is linked to pfeS (relation type not given).
* pfeS activates pfeR by phosphorylation.
* pfeR induces expression of fepA.
* ihk activates irr by phosphorylation.
* nisK activates nisR by phosphorylation.
* nisR induces expression of nisA, lanB, lanC, nisT, nisP, nisK, nisR, nisI, nisF, nisE and nisG/epiG.
* cph1 activates rcp1 by phosphorylation.
* wspC activates wspA by methylation.
* kinB activates spo0F by phosphorylation.
* spo0F activates spo0B by phosphorylation.
* spo0B activates spo0A by phosphorylation.
* kinA activates spo0F by phosphorylation.
* divJ activates pleD and divK by phosphorylation.
* divK activates pleC.
* divK indirectly inhibits cckA.
* cckA activates chpT by phosphorylation.
* chpT inhibits cpdR by phosphorylation.
* chpT activates ctrA by phosphorylation.
* pleC activates pleD by phosphorylation.
* pleD is linked to 3',5'-Cyclic diGMP (relation type not given).
* kinC activates spo0A and spo0F by phosphorylation.
* kinD activates spo0F and spo0A by phosphorylation.
* kinE activates spo0F and spo0A by phosphorylation.
* CAI-1 is linked to cqsS (relation type not given).
* cqsS activates luxU by phosphorylation.
* luxU activates luxO by phosphorylation.
* luxO induces expression of qrr.
* qrr inhibits hapR.
* hapR induces expression of luxC, luxD, luxE, luxA and luxB.
* AI-2 is linked to luxP (relation type not given).
* The complex of luxQ + luxP activates luxU by phosphorylation.
* hk1 activates rrp1 by phosphorylation.
* rrp1 is linked to 3',5'-Cyclic diGMP (relation type not given).
* Citrate is linked to dpiB (relation type not given).
* dpiB activates dpiA by phosphorylation.
* dpiA represses expression of appY.
* dpiA induces expression of citC, citD, citE, citF, citX/citXG, citG/citXG and citT.
* Magnesium cation/Citrate is linked to citS (relation type not given).
* citS activates citT by phosphorylation.
* citT induces expression of citM.
* Fumarate is linked to dcuS (relation type not given).
* dcuS activates dcuR by phosphorylation.
* dcuR induces expression of dcuB.
* Succinate/Fumarate is linked to dctS (relation type not given).
* dctS activates dctR by phosphorylation.
* dctR induces expression of dctA.
* dctP activates dctS.
* N-(3-(S)-Hydroxybutyryl)homoserine lactone is linked to luxN (relation type not given).
* luxN activates luxU by phosphorylation.
* dctR induces expression of dctP, dctQ/dctQM and dctM/dctQM.
* Tetrathionate is linked to ttrS (relation type not given).
* ttrS activates ttrR by phosphorylation.
* ttrR induces expression of ttrA, ttrB and ttrC.
* (S)-Malate is linked to yufL (relation type not given).
* yufL activates malR.
* malR induces expression of ME2 and maeN.
* lytS activates lytT by phosphorylation.
* lytT induces expression of lrgA and lrgB.
* algZ activates algR by phosphorylation.
* algR induces expression of algD.
* Oxygen is linked to fixL (relation type not given).
* fixL activates fixJ by phosphorylation.
* fixJ induces expression of nifA and fixK.
* ssrA activates ssrB by phosphorylation.
* ssrB induces expression of ssrA and ssrB.
* agrD is linked to agrC via AIP-1/AIP-2/AIP-3.
* agrC activates agrA by phosphorylation.
* agrD is linked to agrC2 via AgrD1 peptide.
* agrC2 activates agrA2 by phosphorylation.
* natK activates natR by phosphorylation.
* natR induces expression of the complex of natA + natB.
* flrA induces expression of flrB.
* flrB activates flrC by phosphorylation.
* rpoN induces expression of flrB.
* rpoN induces expression of aauS.
* aauS activates aauR by phosphorylation.
* aauR induces expression of aspQ, gltL, gltK, gltJ and gltI.
* L-Glutamate is linked to aauS (relation type not given).
* comC is linked to comD via CSP.
* comD activates comE by phosphorylation.
* comE induces expression of comA, comB, comC, comD, comE and comX1_2.
* Pyruvate activates btsS.
* btsS activates btsR by phosphorylation.
* btsR induces expression of btsT.
* cis-11-Methyl-2-dodecenoic acid/12-Methyltetradecanoic acid is linked to rpfC (relation type not given).
* rpfC activates rpfG by phosphorylation.
* rpfC dissociates from rpfF.
* rpfG acts indirectly on rpoN.
* SLN1 activates YPD1 by phosphorylation.
* YPD1 inhibits SSK1 by phosphorylation.
* YPD1 activates SKN7 by phosphorylation.
* SSK1 activates SSK2 by phosphorylation.
* CHK1 activates YPD1 by phosphorylation.
* NIK1 activates YPD1 by phosphorylation.
* TCSA activates YPD1 by phosphorylation.
* Pyruvate activates pyrS.
* pyrS activates pyrR by phosphorylation.
* pyrR induces expression of oxlT.
* L-Glutamine is linked to glnK (relation type not given).
* glnK activates glnL by phosphorylation.
* glnL induces expression of glsA and glnT.
* D-Glucose 6-phosphate is linked to the complex of hptA + hptS (relation type not given).
* yesM activates yesN by phosphorylation.
* hptS activates hptR by phosphorylation.
* hptR induces expression of uhpT.
* regB activates regA by phosphorylation.
* regA induces expression of pucB/pucA, pufX group (pufX, pufM, pufL, pufA, pufB), puhA, CYC, nifA, UQCRFS1, CYTB/fbcH, CYC1/fbcH, ccoN/ccoNO, ccoO/ccoNO, ccoQ, ccoP, cydA, cydB and cydX/appX.
* fitF inhibits fitH by phosphorylation.
* fitH inhibits fitG.
* fitG induces expression of fitD, rtxB, rtxD, rtxE and tolC.
* 3-Hydroxy-palmitic acid methyl ester is linked to phcS (relation type not given).
* phcS activates phcR by phosphorylation.
* phcR indirectly inhibits phcA.
* phcA induces expression of endoglucanase, pectinesterase, CBH2, xpsR, rhlI and solR.
* phcA represses expression of fecI, fecR, pilS and pilR.
* xpsR represses expression of wza.
* xpsR induces expression of wzb, etk-wzc, wecB, wecC, epsE and epsF.
* sagS activates hptB by phosphorylation.
* hptB activates hsbR by phosphorylation.
* hsbR inhibits hsbA by phosphorylation.
* hsbA inhibits flgM.
* flgM inhibits fliA.
* two-component system, sensor histidine kinase activates hptB by phosphorylation.
* braE activates braS.
* braS activates braR by phosphorylation.
* braR induces expression of braD, braE, bceA and bceB.
* vraG activates graS.
* graS activates graR by phosphorylation.
* graR induces expression of mprF, vraF, vraG, dltA, dltB, dltC and dltD.

[Orthologs on the map]
* malate dehydrogenase (oxaloacetate-decarboxylating) (ME2, sfcA, K00027) [EC 1.1.1.38]: human ME2; budding yeast MAE1; E. coli maeA
* GDP-mannose 6-dehydrogenase (algD, K00066) [EC 1.1.1.132]
* succinate dehydrogenase flavoprotein subunit (frdA, K00244) [EC 1.3.5.1]: E. coli frdA
* succinate dehydrogenase iron-sulfur subunit (frdB, K00245) [EC 1.3.5.1]: E. coli frdB
* succinate dehydrogenase subunit C (frdC, K00246): E. coli frdC
* succinate dehydrogenase subunit D (frdD, K00247): E. coli frdD
* nitrate reductase / nitrite oxidoreductase, alpha subunit (narG, narZ, K00370) [EC 1.7.5.1, 1.7.99.-]: E. coli narG, narZ
* nitrate reductase / nitrite oxidoreductase, beta subunit (narH, narY, K00371) [EC 1.7.5.1, 1.7.99.-]: E. coli narH, narY
* nitrate reductase molybdenum cofactor assembly chaperone NarJ/NarW (narJ, narW, K00373): E. coli narJ, narW
* nitrate reductase gamma subunit (narI, narV, K00374) [EC 1.7.5.1, 1.7.99.-]: E. coli narI, narV
* cytochrome c oxidase cbb3-type subunit I (ccoN, K00404) [EC 7.1.1.9]
* cytochrome c oxidase cbb3-type subunit II (ccoO, K00405)
* cytochrome c oxidase cbb3-type subunit III (ccoP, K00406)
* cytochrome c oxidase cbb3-type subunit IV (ccoQ, K00407)
* ubiquinol-cytochrome c reductase cytochrome b/c1 subunit (fbcH, K00410)
* ubiquinol-cytochrome c reductase iron-sulfur subunit (UQCRFS1, RIP1, K00411) [EC 7.1.1.8]: human UQCRFS1; budding yeast RIP1
* ubiquinol-cytochrome c reductase cytochrome b subunit (CYTB, petB, K00412): human MT-CYB; budding yeast COB, BI2, BI3, BI4
* ubiquinol-cytochrome c reductase cytochrome c1 subunit (CYC1, CYT1, K00413): human CYC1; budding yeast CYT1
* cytochrome bd-I ubiquinol oxidase subunit X (cydX, K00424) [EC 7.1.1.7]: E. coli cydX
* cytochrome bd ubiquinol oxidase subunit I (cydA, K00425) [EC 7.1.1.7]: E. coli cydA, appC
* cytochrome bd ubiquinol oxidase subunit II (cydB, K00426) [EC 7.1.1.7]: E. coli cydB, appB
* alkanal monooxygenase alpha chain (luxA, K00494) [EC 1.14.14.3]
* chemotaxis protein methyltransferase CheR (cheR, K00575) [EC 2.1.1.80]: E. coli cheR
* acetyl-CoA C-acetyltransferase (ACAT, atoB, K00626) [EC 2.3.1.9]: human ACAT1, ACAT2; budding yeast ERG10; E. coli atoB, yqeF
* dextransucrase (gtfB_C_D, K00689) [EC 2.4.1.5]
* levansucrase (sacB, K00692) [EC 2.4.1.10]
* [protein-PII] uridylyltransferase (glnD, K00990) [EC 2.7.7.59]: E. coli glnD
* acetate CoA/acetoacetate CoA-transferase alpha subunit (atoD, K01034) [EC 2.8.3.8, 2.8.3.9]: E. coli atoD
* acetate CoA/acetoacetate CoA-transferase beta subunit (atoA, K01035) [EC 2.8.3.8, 2.8.3.9]: E. coli atoA
* pectinesterase (K01051) [EC 3.1.1.11]: E. coli ybhC
* alkaline phosphatase (ALP, phoA, K01077) [EC 3.1.3.1]: human ALPI, ALPL, ALPP, ALPG; budding yeast PHO8; E. coli phoA
* alkaline phosphatase D (phoD, K01113) [EC 3.1.3.1]
* endoglucanase (K01179) [EC 3.2.1.4]
* glutaminase (glsA, GLS, K01425) [EC 3.5.1.2]: human GLS2, GLS; E. coli glsA, glsB
* beta-lactamase class C (ampC, K01467) [EC 3.5.2.6]: E. coli ampC
* potassium-transporting ATPase KdpF subunit (kdpF, K01545): E. coli kdpF
* potassium-transporting ATPase potassium-binding subunit (kdpA, K01546): E. coli kdpA
* potassium-transporting ATPase ATP-binding subunit (kdpB, K01547) [EC 7.2.2.6]: E. coli kdpB
* potassium-transporting ATPase KdpC subunit (kdpC, K01548): E. coli kdpC
* citrate lyase subunit alpha / citrate CoA-transferase (citF, K01643) [EC 2.8.3.10]: E. coli citF
* citrate lyase subunit beta / citryl-CoA lyase (citE, K01644) [EC 4.1.3.34]: E. coli citE
* citrate lyase subunit gamma (acyl carrier protein) (citD, K01646): E. coli citD
* UDP-N-acetylglucosamine 2-epimerase (non-hydrolysing) (wecB, K01791) [EC 5.1.3.14]: E. coli wecB
* [citrate (pro-3S)-lyase] ligase (citC, K01910) [EC 6.2.1.22]: E. coli citC
* glutamine synthetase (glnA, GLUL, K01915) [EC 6.3.1.2]: human GLUL; budding yeast GLN1; E. coli glnA
* polysaccharide biosynthesis/export protein (wza, gfcE, K01991): E. coli gfcE, wza
* phosphate transport system substrate-binding protein (pstS, K02040): E. coli pstS
* short-chain fatty acids transporter (atoE, K02106): E. coli atoE
* competence protein ComS (comS, K02252)
* competence protein ComX (comX, K02253)
* heme a synthase (COX15, ctaA, K02259) [EC 1.17.99.9]: human COX15; budding yeast COX15
* pilus assembly protein CpaB (cpaB, rcpC, K02279)
* pilus assembly protein CpaC (cpaC, rcpA, K02280)
* pilus assembly protein CpaE (cpaE, tadZ, K02282)
* pilus assembly protein CpaF (cpaF, tadA, K02283) [EC 7.4.2.8]
* chromosomal replication initiator protein (dnaA, K02313): E. coli dnaA
* negative regulator of flagellin synthesis FlgM (flgM, K02398): E. coli flgM
* flagellar transcriptional activator FlhC (flhC, K02402): E. coli flhC
* flagellar transcriptional activator FlhD (flhD, K02403): E. coli flhD
* RNA polymerase sigma factor FliA (fliA, whiG, K02405): E. coli fliA
* flagellin (fliC, hag, K02406): E. coli fliC
* UDP-N-acetyl-D-mannosaminuronic acid dehydrogenase (wecC, K02472) [EC 1.1.1.336]: E. coli wecC
* two-component system, cell cycle response regulator (pleD, K02488) [EC 2.7.7.65]
* two-component system, glycerol uptake and utilization sensor kinase (hk1, K02489) [EC 2.7.13.3]
* two-component system, response regulator, stage 0 sporulation protein F (spo0F, K02490)
* two-component system, sporulation sensor kinase A (kinA, K02491) [EC 2.7.13.3]
* chemotaxis protein MotA (motA, K02556): E. coli motA
* Nif-specific regulatory protein (nifA, K02584)
* type IV pilus assembly protein PilA (pilA, K02650)
* pilus assembly protein Flp/PilA (flp, pilA, K02651)
* twitching motility two-component system response regulator PilG (pilG, K02657)
* twitching motility two-component system response regulator PilH (pilH, K02658)
* twitching motility protein PilI (pilI, K02659)
* twitching motility protein PilJ (pilJ, K02660)
* type IV pilus assembly protein PilK (pilK, K02661)
* two-component system, NtrC family, response regulator PilR (pilR, pehR, K02667)
* two-component system, NtrC family, sensor histidine kinase PilS (pilS, pehS, K02668) [EC 2.7.13.3]
* RNA polymerase sigma-54 factor (rpoN, K03092): E. coli rpoN
* D-alanine--poly(phosphoribitol) ligase subunit 1 (dltA, K03367) [EC 6.1.1.13]
* long-chain-fatty-acyl-CoA reductase (luxC, K03400) [EC 1.2.1.50]
* methyl-accepting chemotaxis protein (mcp, K03406)
* two-component system, chemotaxis family, sensor kinase CheA (cheA, K03407) [EC 2.7.13.3]: E. coli cheA
* purine-binding chemotaxis protein CheW (cheW, K03408): E. coli cheW
* two-component system, chemotaxis family, protein-glutamate methylesterase/glutaminase (cheB, K03412) [EC 3.1.1.61, 3.5.1.44]: E. coli cheB
* two-component system, chemotaxis family, chemotaxis protein CheY (cheY, K03413): E. coli cheY
* two-component system, chemotaxis family, chemotaxis protein CheV (cheV, K03415)
* trimethylamine-N-oxide reductase (cytochrome c), cytochrome c-type subunit TorC (torC, K03532): E. coli torC
* TorA specific chaperone (torD, K03533): E. coli torD
* carbon storage regulator (csrA, K03563): E. coli csrA
* Ni/Fe-hydrogenase 1 B-type cytochrome subunit (hyaC, K03620): E. coli hyaC
* membrane protein involved in D-alanine export (dltB, K03739)
* D-alanine transfer protein (dltD, K03740)
* aerotaxis receptor (aer, K03776): E. coli aer
* nitrogen regulatory protein P-II 1 (glnB, K04751): E. coli glnB
* serine protease Do (degP, htrA, K04771) [EC 3.4.21.107]: E. coli degP
* holin-like protein (lrgA, K05338)
* holin-like protein LrgB (lrgB, K05339)
* glutamin-(asparagin-)ase (aspQ, ansB, K05597) [EC 3.5.1.38]
* methyl-accepting chemotaxis protein I, serine sensor receptor (tsr, K05874): E. coli tsr
* methyl-accepting chemotaxis protein II, aspartate sensor receptor (tar, K05875): E. coli tar
* methyl-accepting chemotaxis protein III, ribose and galactose sensor receptor (trg, K05876): E. coli trg
* methyl-accepting chemotaxis protein IV, peptide sensor receptor (tap, K05877): E. coli tap
* holo-ACP synthase (citX, K05964) [EC 2.7.7.61]: E. coli citX
* triphosphoribosyl-dephospho-CoA synthase (citG, K05966) [EC 2.4.2.52]: E. coli citG
* botulinum neurotoxin (boNT, K06011) [EC 3.4.24.69]
* long-chain-fatty-acid---luciferin-component ligase (luxE, K06046) [EC 6.2.1.19]
* RcsF protein (rcsF, K06080): E. coli rcsF
* hydrogenase large subunit (hyaB, hybC, K06281) [EC 1.12.99.6]: E. coli hyaB, hybC
* hydrogenase small subunit (hyaA, hybO, K06282) [EC 1.12.99.6]: E. coli hyaA, hybO
* kinase-associated protein B (kapB, K06347)
* stage 0 sporulation protein B (sporulation initiation phosphotransferase) (spo0B, K06375) [EC 2.7.-.-]
* chemosensory pili system protein ChpA (sensor histidine kinase/response regulator) (chpA, K06596)
* chemosensory pili system protein ChpB (putative protein-glutamate methylesterase) (chpB, K06597)
* chemosensory pili system protein ChpC (chpC, K06598)
* 5-hydroxyisourate hydrolase (uraH, pucM, K07127) [EC 3.5.2.17]: E. coli hiuH
* methionine sulfoxide reductase catalytic subunit (msrP, K07147) [EC 1.8.-.-]: E. coli msrP
* transmembrane sensor (fecR, K07165): E. coli fecR
* zinc D-Ala-D-Ala carboxypeptidase (vanY, K07260) [EC 3.4.17.14]
* archaeal flagellin FlaB (flaB, flgA, K07325)
* archaeal flagellar protein FlaH (flaH, K07331)
* archaeal flagellar protein FlaI (flaI, K07332)
* fimbrial chaperone protein (fimC, K07346): E. coli elfD, yraI, fimC
* outer membrane usher protein (fimD, fimC, K07347): E. coli htrE, elfC, yehB, yraJ, fimD
* two-component system, OmpR family, phosphate regulon sensor histidine kinase PhoR (phoR, K07636) [EC 2.7.13.3]: E. coli phoR
* two-component system, OmpR family, sensor histidine kinase PhoQ (phoQ, K07637) [EC 2.7.13.3]: E. coli phoQ
* two-component system, OmpR family, osmolarity sensor histidine kinase EnvZ (envZ, K07638) [EC 2.7.13.3]: E. coli envZ
* two-component system, OmpR family, sensor histidine kinase RstB (rstB, K07639) [EC 2.7.13.3]: E. coli rstB
* two-component system, OmpR family, sensor histidine kinase CpxA (cpxA, K07640) [EC 2.7.13.3]: E. coli cpxA
* two-component system, OmpR family, sensor histidine kinase CreC (creC, K07641) [EC 2.7.13.3]: E. coli creC
* two-component system, OmpR family, sensor histidine kinase BaeS (baeS, smeS, K07642) [EC 2.7.13.3]: E. coli baeS
* two-component system, OmpR family, sensor histidine kinase BasS (basS, K07643) [EC 2.7.13.3]: E. coli basS
* two-component system, OmpR family, heavy metal sensor histidine kinase CusS (cusS, copS, K07644) [EC 2.7.13.3]: E. coli cusS
* two-component system, OmpR family, sensor histidine kinase QseC (qseC, K07645) [EC 2.7.13.3]: E. coli qseC
* two-component system, OmpR family, sensor histidine kinase KdpD (kdpD, K07646) [EC 2.7.13.3]: E. coli kdpD
* two-component system, OmpR family, sensor histidine kinase TorS (torS, K07647) [EC 2.7.13.3]: E. coli torS
* two-component system, OmpR family, aerobic respiration control sensor histidine kinase ArcB (arcB, K07648) [EC 2.7.13.3]: E. coli arcB
* two-component system, OmpR family, sensor histidine kinase TctE (tctE, K07649) [EC 2.7.13.3]
* two-component system, OmpR family, sensor histidine kinase CssS (cssS, K07650) [EC 2.7.13.3]
* two-component system, OmpR family, sensor histidine kinase ResE (resE, K07651) [EC 2.7.13.3]
* two-component system, OmpR family, sensor histidine kinase VicK (vicK, K07652) [EC 2.7.13.3]
* two-component system, OmpR family, sensor histidine kinase MprB (mprB, K07653) [EC 2.7.13.3]
* two-component system, OmpR family, sensor histidine kinase MtrB (mtrB, K07654) [EC 2.7.13.3]
* two-component system, OmpR family, sensor histidine kinase PrrB (prrB, K07655) [EC 2.7.13.3]
* two-component system, OmpR family, sensor histidine kinase TrcS (trcS, K07656) [EC 2.7.13.3]
* two-component system, OmpR family, phosphate regulon response regulator PhoB (phoB, K07657): E. coli phoB
* two-component system, OmpR family, alkaline phosphatase synthesis response regulator PhoP (phoB1, phoP, K07658)
* two-component system, OmpR family, phosphate regulon response regulator OmpR (ompR, K07659): E. coli ompR
* two-component system, OmpR family, response regulator PhoP (phoP, K07660): E. coli phoP
* two-component system, OmpR family, response regulator RstA (rstA, K07661): E. coli rstA
* two-component system, OmpR family, response regulator CpxR (cpxR, K07662): E. coli cpxR
* two-component system, OmpR family, catabolic regulation response regulator CreB (creB, K07663): E. coli creB
* two-component system, OmpR family, response regulator BaeR (baeR, smeR, K07664): E. coli baeR
* two-component system, OmpR family, copper resistance phosphate regulon response regulator CusR (cusR, copR, K07665): E. coli cusR
* two-component system, OmpR family, response regulator QseB (qseB, K07666): E. coli qseB
* two-component system, OmpR family, KDP operon response regulator KdpE (kdpE, K07667): E. coli kdpE
* two-component system, OmpR family, response regulator VicR (vicR, K07668)
* two-component system, OmpR family, response regulator MprA (mprA, K07669)
* two-component system, OmpR family, response regulator MtrA (mtrA, K07670)
* two-component system, OmpR family, response regulator PrrA (prrA, K07671)
* two-component system, OmpR family, response regulator TrcR (trcR, K07672)
* two-component system, NarL family, nitrate/nitrite sensor histidine kinase NarX (narX, K07673) [EC 2.7.13.3]: E. coli narX
* two-component system, NarL family, nitrate/nitrite sensor histidine kinase NarQ (narQ, K07674) [EC 2.7.13.3]: E. coli narQ
* two-component system, NarL family, sensor histidine kinase UhpB (uhpB, K07675) [EC 2.7.13.3]: E. coli uhpB
* two-component system, NarL family, sensor histidine kinase RcsD (rcsD, K07676) [EC 2.7.13.3]: E. coli rcsD
* two-component system, NarL family, capsular synthesis sensor histidine kinase RcsC (rcsC, K07677) [EC 2.7.13.3]: E. coli rcsC
* two-component system, NarL family, sensor histidine kinase BarA (barA, gacS, K07678) [EC 2.7.13.3]: E. coli barA
* two-component system, NarL family, sensor histidine kinase EvgS (evgS, bvgS, K07679) [EC 2.7.13.3]: E. coli evgS
* two-component system, NarL family, sensor histidine kinase ComP (comP, K07680) [EC 2.7.13.3]
* two-component system, NarL family, vancomycin resistance sensor histidine kinase VraS (vraS, K07681) [EC 2.7.13.3]
* two-component system, NarL family, sensor histidine kinase DevS (devS, K07682) [EC 2.7.13.3]
* two-component system, NarL family, sensor histidine kinase NreB (nreB, K07683) [EC 2.7.13.3]
* two-component system, NarL family, nitrate/nitrite response regulator NarL (narL, K07684): E. coli narL
* two-component system, NarL family, nitrate/nitrite response regulator NarP (narP, K07685): E. coli narP
* two-component system, NarL family, uhpT operon response regulator UhpA (uhpA, K07686): E. coli uhpA
* two-component system, NarL family, captular synthesis response regulator RcsB (rcsB, K07687): E. coli rcsB
* two-component system, NarL family, response regulator, fimbrial Z protein, FimZ (fimZ, K07688): E. coli fimZ
* two-component system, NarL family, invasion response regulator UvrY (uvrY, gacA, K07689): E. coli uvrY
* two-component system, NarL family, response regulator EvgA (evgA, bvgA, K07690): E. coli evgA
* two-component system, NarL family, competent response regulator ComA (comA, K07691)
* two-component system, NarL family, response regulator DegU (degU, K07692)
* two-component system, NarL family, response regulator DesR (desR, K07693)
* two-component system, NarL family, vancomycin resistance associated response regulator VraR (vraR, K07694)
* two-component system, NarL family, response regulator DevR (devR, K07695)
* two-component system, NarL family, response regulator NreC (nreC, K07696)
* two-component system, sporulation sensor kinase B (kinB, K07697) [EC 2.7.13.3]
* two-component system, sporulation sensor kinase C (kinC, K07698) [EC 2.7.13.3]
* two-component system, response regulator, stage 0 sporulation protein A (spo0A, K07699)
* two-component system, CitB family, cit operon sensor histidine kinase CitA (dpiB, citA, K07700) [EC 2.7.13.3]: E. coli dpiB
* two-component system, CitB family, sensor histidine kinase DcuS (dcuS, K07701) [EC 2.7.13.3]: E. coli dcuS
* two-component system, CitB family, response regulator CitB (dpiA, citB, K07702): E. coli dpiA
* two-component system, CitB family, response regulator DcuR (dcuR, K07703): E. coli dcuR
* two-component system, LytTR family, sensor histidine kinase LytS (lytS, K07704) [EC 2.7.13.3]
